1,4-dichlorobenzene degradation (MetaCyc pathway; reactions matched in BKMS-react)

- maleylacetate reductase (EC 1.3.1.32): 3-oxoadipate + NADP+ = 2-maleylacetate + NADPH + H+
   note: NAD+ (see R02988); natural substrates
   ids: KEGG R02989; MetaCyc MALEYLACETATE-REDUCTASE-RXN; BRENDA BR36814
- maleylacetate reductase (EC 1.3.1.32): 3-oxoadipate + NAD+ = 2-maleylacetate + NADH + H+
   note: NADP+ (see R02989); natural substrates
   ids: KEGG R02988; MetaCyc MALEYLACETATE-REDUCTASE-RXN_WOP; BRENDA BR36814_WOP
- chlorobenzene dihydrodiol dehydrogenase (EC 1.3.1.119): 3,6-dichlorobenzene cis-dihydrodiol + NAD+ = 3,6-dichlorocatechol + NADH + H+
   note: cis-chlorobenzene dihydrodiol dehydrogenase, TcbB; natural substrates
   ids: KEGG R05397; MetaCyc CHLOROBENDDH-RXN; BRENDA BS444676
-  (EC 1.13.11);  (EC 1.13.11.M6): 3,6-Dichlorocatechol + Oxygen <=> 2,5-Dichloro-cis,cis-muconate
   note: chlorocatechol 1,2-dioxygenase; natural substrates
   ids: KEGG R05409; MetaCyc CHLOROCATDIOXY-RXN
- chlorobenzene dioxygenase (EC 1.14.12.26): 1,4-Dichlorobenzene + Oxygen + NADH + H+ <=> 3,6-Dichloro-cis-1,2-dihydroxycyclohexa-3,5-diene + NAD+
   note: chlorobenzene dioxygenase; natural substrates
   ids: KEGG R05429; MetaCyc DIOXYXANFL-RXN
- carboxymethylenebutenolidase (EC 3.1.1.45) [Saccharomyces cerevisiae S288C YDL086W; Escherichia coli K-12 ysgA]: cis-2-Chloro-4-carboxymethylenebut-2-en-1,4-olide + H2O <=> 2-Chloromaleylacetate
   note: natural substrates
   ids: KEGG R05511; MetaCyc DIENELACHYDRO-RXN,RXN-9857
- maleylacetate reductase (EC 1.3.1.32): 5-chloro-3-oxoadipate + NADP+ = 2-chloromaleylacetate + NADPH + H+
   note: natural substrates
   ids: MetaCyc CHLOROMALERED-RXN
- maleylacetate reductase (EC 1.3.1.32): 5-chloro-3-oxoadipate + NAD+ = 2-chloromaleylacetate + NADH + H+
   note: natural substrates
   ids: MetaCyc CHLOROMALERED-RXN_WOP
- no enzyme assigned: 5-chloro-3-oxoadipate = 2-maleylacetate + chloride + H+
   note: natural substrates
   ids: MetaCyc RXN-18362
- dichloromuconate cycloisomerase (EC 5.5.1.11): 2-chloro-2-(4-chloro-5-oxo-2H-furan-2-yl)acetate = 2,5-dichloro-cis,cis-muconate + H+
   note: natural substrates
   ids: MetaCyc RXN-18360
- no enzyme assigned: 2-chloro-2-(4-chloro-5-oxo-2H-furan-2-yl)acetate = 2-chloro-trans-dienelactone + chloride + H+
   note: natural substrates
   ids: MetaCyc RXN-18361
Gene names in square brackets are Swiss-Prot proteins with that EC number.